N-Hydroxy-MeIQx
KEGG compound C20291

Properties:
* Formula: C11H11N5O
* Exact mass: 229.0964
* Mol weight: 229.24

Pathways:
* Chemical carcinogenesis - DNA adducts (map05204)

Cross-references:
* CAS: 115044-41-2
* PubChem: 163312031
